lysophosphatidylinositol
Rattus norvegicus, Comparative Toxicogenomics Database, MeSH C025449

Lysophosphatidylinositol results in increased expression of mRNA:
- Gpr55 (PMID 30148676)

Interactions in context:
- lysophosphatidylinositol promotes the reaction [INS protein results in increased phosphorylation of CREB1 protein] (PMID 30148676)
- lysophosphatidylinositol promotes the reaction [INS protein results in increased phosphorylation of MAPK1 protein] (PMID 30148676)
- lysophosphatidylinositol promotes the reaction [INS protein results in increased phosphorylation of MAPK3 protein] (PMID 30148676)

Effects on cell and tissue processes:
- [1,2-bis(2,4,6-tribromophenoxy)ethane affects lipid metabolic process] which affects the abundance of lysophosphatidylinositol, in Serum (PMID 38969211)
- [bisphenol A affects lipid metabolic process] which results in increased abundance of lysophosphatidylinositol, in Liver (PMID 36597173)
- cyanidin-3-O-beta-glucopyranoside inhibits the reaction [[bisphenol A affects lipid metabolic process] which results in increased abundance of lysophosphatidylinositol], in Liver (PMID 36597173)
